Pseudomonas aeruginosa PA14 (BioModels MODEL2205090001): Tryptophan metabolism
Organism: Pseudomonas aeruginosa UCBPP-PA14
6 reactions and 16 genes.
The model assigns no subsystems; reactions are grouped by the KEGG pathway of their KEGG reaction, so a group may be only a fragment of its pathway.

1. Acetyl-CoA C-acetyltransferase (ACACT1r), EC 2.3.1.9, 2.3.1.16
   2 Acetyl-CoA ⇌ Acetoacetyl-CoA + Coenzyme A  (cytosol)
   Genes: PA14_63250 or PA14_19430 or PA14_38630 or PA14_26010 or PA14_42090 or PA14_17880 or PA14_31530

2. 3-hydroxyacyl-CoA dehydratase (3-hydroxybutanoyl-CoA) (ECOAH1), EC 4.2.1.55, 4.2.1.150, 4.2.1.17, 1.1.1.35, 5.1.2.3, 5.3.3.8
   (S)-3-Hydroxybutanoyl-CoA ⇌ Crotonoyl-CoA + H2O  (cytosol)
   Genes: PA14_25080 or PA14_68530 or PA14_54640 or PA14_42080 or PA14_41950 or PA14_56250

3. L-tryptophan:oxygen 2,3-oxidoreductase (decyclizing) (rxn00478), EC 1.13.11.11, 1.13.11.52
   O2 + L-Tryptophan → N-Formylkynurenine  (cytosol)
   Genes: PA14_30750

4. N-Formyl-L-kynurenine amidohydrolase (rxn01437), EC 3.5.1.9
   N-Formylkynurenine + H2O ⇌ L-Kynurenine + H+ + Formate  (cytosol)
   Genes: PA14_37590

5. L-Kynurenine hydrolase (rxn00728), EC 3.7.1.3
   H2O + L-Kynurenine → H+ + Anthranilate + L-Alanine  (cytosol)
   Genes: PA14_37610

6. 3-hydroxyacyl-CoA dehydrogenase (acetoacetyl-CoA) (HACD1i), EC 1.1.1.35, 4.2.1.17, 5.1.2.3, 5.3.3.8
   (S)-3-Hydroxybutanoyl-CoA + Nicotinamide adenine dinucleotide → Acetoacetyl-CoA + H+ + Nicotinamide adenine dinucleotide - reduced  (cytosol)
   Genes: PA14_25080 or PA14_68530 or PA14_42080